SNAP25: pathway-derived functional interactions
Reactome functional interaction network. Organism: Homo sapiens.

- SNAP25 inhibits (-) [inhibition] TXLNA.
- SNAP25 is acted on by [activation, catalysis, inhibition, same complex, shared input] SYT1.
- SNAP25 is acted on by [activation, same complex, shared input] RIMS1, UNC13B.
- SNAP25 is acted on by [activation] APBA1, CASK, LIN7A, LIN7B, LIN7C, RAB3GAP2.
- SNAP25 is acted on by [catalysis, same complex, same reaction, shared input] VAMP2.
- SNAP25 is acted on by [catalysis, same complex, shared input] DNAJC5, GAD1, GAD2, HSPA8, RAB3A, SLC17A7, SLC18A2, SLC18A3, SLC32A1.
- SNAP25 is functionally linked, without direction, to [catalysis, inhibition, same complex, same reaction, shared input] STX1A.
- SNAP25 is functionally linked, without direction, to [same complex, shared input] CPLX1, OTOF, PPFIA1, PPFIA2, PPFIA3, PPFIA4, SLC17A8, SYN1, SYP, SYT5, TSPOAP1.
- SNAP25 is functionally linked, without direction, to [shared input] BSN, CTBP2, INS, PCLO.
- SNAP25 is inhibited by (-) [inhibition, same complex, shared input] STXBP1.